MNXR195834: 2-Hydroxy-6-oxo-octa-2,4-dienoate acylhydrolase

Reaction: propanoate + (2E)-2-hydroxypenta-2,4-dienoate + H(+) = 2-Hydroxy-6-oxo-octa-2,4-dienoate + H2O
Mass and charge balanced.
Compounds:
- propanoate (MNXM1094052; chebi:17272), C3H5O2, charge -1, SMILES CCC(=O)[O-]
- (2E)-2-hydroxypenta-2,4-dienoate (MNXM1107795; chebi:60886), C5H5O3, charge -1, SMILES C=C/C=C(/O)C(=O)[O-]
- H(+) (MNXM1; mnx:PROTON), H, charge 1, SMILES [H+]
- 2-Hydroxy-6-oxo-octa-2,4-dienoate (MNXM1364324; seedM:cpd04393), C8H9O4, charge -1, SMILES CCC(=O)CC=CC(=O)C(=O)[O-]
- H2O (WATER; mnx:WATER), H2O, charge 0, SMILES [H]O[H]
EC numbers: 3.7.1.-

The same reaction in each source database:
- ModelSEED rxn03667 (2-Hydroxy-6-oxo-octa-2,4-dienoate acylhydrolase; R05366): H2O + 2-Hydroxy-6-oxo-octa-2,4-dienoate = H+ + Propionate + Oxopent-4-enoate
